Possible Homo sapiens genes, matched automatically to the figure's text: DKK1, SOST, ZNRF3, LRP6, LRP5, LGR4, RNF43, CYLD, APC, CTNNB1, CCND1, BCL9, MYC, TBP, AURKA

Caption: Schematic overview of genetic and epigenetic abnormalities in Wnt pathway components in MM and drugs that target canonical Wnt signaling. Aberrant canonical Wnt signaling pathway activation in MM cells is facilitated by epigenetic silencing (blue), overexpression (green), or mutation (yellow) of multiple Wnt pathway components. Notably, a variety of antibodies, small molecule, and peptides have been recently developed that target Wnt signaling at multiple distinct levels (red, see also Table )
Paper: Aberrant Wnt signaling in multiple myeloma: molecular mechanisms and targeting options. Harmen van Andel, et al. Leukemia. 2019;33(5):1063-1075. PMC6756057, Fig. 2
Pathway figure: Schematic overview of genetic and epigenetic abnormalities in Wnt pathway components in MM and drugs that target canonical Wnt signaling
